A biochemical reaction

[Equation]
dIDP + H2O <=> 2'-Deoxyinosine 5'-phosphate + Orthophosphate

[Compounds]
  H2O (C00001, H2O)
  Orthophosphate (C00009, H3PO4)
  dIDP (C01344, C10H14N4O10P2)
  2'-Deoxyinosine 5'-phosphate (C06196, C10H13N4O7P)

[Substrate-product pairs]
  dIDP / 2'-Deoxyinosine 5'-phosphate (RC00002)

[Pathways]
  Purine metabolism (map00230)
  Nucleotide metabolism (map01232)

This reaction is deoxyinosine diphosphate phosphatase.
KEGG reaction R10235

[Enzymes]
  inosine diphosphate phosphatase (EC 3.6.1.64)

[Orthologs]
  U8 snoRNA-decapping enzyme (NUDT16, K16855): human NUDT16

[Cross-references]
  RHEA: 35214
